INPP5D (Homo sapiens): relations recorded in PathBank
The pairs below are inferred automatically from reactions and complexes. Any citations are for those, not for the pair itself.

INPP5D catalyses a step that follows the step catalysed by PIK3CD [PMID 1372019, 1374684, 1381348, 2174051, 2466336, 2833705 and 135 more]; PIK3R1 [PMID 1372019, 1374684, 1381348, 1652056, 2174051, 2466336 and 176 more]; PIP4K2A [PMID 1374684, 1381348, 2466336, 2833705, 7543144, 7624799 and 119 more]; PIP5K1A [PMID 1319997, 1374684, 1381348, 2466336, 2558572, 2833705 and 135 more]; PTEN [PMID 1652056, 7556092, 7982920, 8052307, 8643691, 9029085 and 34 more].
INPP5D catalyses a step that precedes the step catalysed by ERBB2; PIK3C2A; PIK3CD; PIK3R1; SYNJ1.